Digalactosyldiacylglycerol (1-(9Z,12Z,15Z)-octadecatrienoyl,2-(4Z,7Z,10Z,13Z)-hexadecatetraenoyl, 18:3(9Z,12Z,15Z)/16:4(4Z,7Z,10Z,13Z)) (cpd30250) in ModelSEED biochemistry

Formed in:
- 4 NADPH + O2 + Oxidizedferredoxin + Digalactosyldiacylglycerol (1-(9Z,12Z,15Z)-octadecatrienoyl,2-(4Z,7Z,10Z)-hexadecatrienoyl, 18:3(9Z,12Z,15Z)/16:3(4Z,7Z,10Z)) <=> 2 H2O + 4 NADP + Reducedferredoxin + Digalactosyldiacylglycerol (1-(9Z,12Z,15Z)-octadecatrienoyl,2-(4Z,7Z,10Z,13Z)-hexadecatetraenoyl, 18:3(9Z,12Z,15Z)/16:4(4Z,7Z,10Z,13Z)) (rxn34895)
- 4 NADPH + O2 + Oxidizedferredoxin + Digalactosyldiacylglycerol (1-(9Z,12Z,15Z)-octadecatrienoyl,2-(7Z,10Z,13Z)-hexadecatrienoyl, 18:3(9Z,12Z,15Z)/16:3(7Z,10Z,13Z)) <=> 2 H2O + 4 NADP + Reducedferredoxin + Digalactosyldiacylglycerol (1-(9Z,12Z,15Z)-octadecatrienoyl,2-(4Z,7Z,10Z,13Z)-hexadecatetraenoyl, 18:3(9Z,12Z,15Z)/16:4(4Z,7Z,10Z,13Z)) (rxn34923)
Consumed in:
- H2O + Digalactosyldiacylglycerol (1-(9Z,12Z,15Z)-octadecatrienoyl,2-(4Z,7Z,10Z,13Z)-hexadecatetraenoyl, 18:3(9Z,12Z,15Z)/16:4(4Z,7Z,10Z,13Z)) <=> Galactose + Monogalactosyldiacylglycerol (1-(9Z,12Z,15Z)-octadecatrienoyl,2-(4Z,7Z,10Z,13Z)-hexadecatetraenoyl, 18:3(9Z,12Z,15Z)/16:4(4Z,7Z,10Z,13Z)) (rxn34913)